SynGO synapse annotation of Gpc4
GO-CAM causal activity model. Organism: Mus musculus.
Rationale: The supplemental table S1 contains 1264 proteins identified in the PSD preparation (Synaptic junctional protein preparation). The heparin sulfate proteoglycan, currently a potential association with synapses, is based on two proteomic studies. Synaptic glypican receptors are identified (see above).. Experimental description: Briefly adult mouse brains (2-16 months, 20 animals, 10 g wet weight) were homogenized ... p. 915
Gene products: Gpc4

Annotated activities:
1. activity of Gpc4 [PMID 16452087]
   occurs in: synapse (part of brain) [PMID 16452087]